innate immune tlr
Organism: Homo sapiens
Source: ICELLNET, functional category of intercellular communication
Parent category: ligand

Members (9):
1. ANXA2, DCN, DEFB4A, PRG4, RNASET2, S100A8, S100A9, SFTPA1, VCAN